One subsystem of iE2348C_1286, a genome-scale metabolic model of Escherichia coli O127:H6 str. E2348/69: 46 reactions and 24 genes.

reaction | equation | compartment | EC | gene rule | PMID
Cob(1)alamin transport via ton system (extermal) | Cob(I)alamin [extracellular space] + H+ [periplasm] => Cob(I)alamin [periplasm] + H+ [cytosol] | several | - | E2348C_RS22995 and E2348C_RS17680 and E2348C_RS07335 and E2348C_RS17675 | -
Ferric 2,3-dihydroxybenzoylserine transport via ton system (extracellular) | Ferric 2,3-dihydroxybenzoylserine [extracellular space] + H+ [periplasm] => Ferric 2,3-dihydroxybenzoylserine [periplasm] + H+ [cytosol] | several | - | (E2348C_RS04050 and (E2348C_RS07335 and E2348C_RS17675 and E2348C_RS17680)) or (E2348C_RS12320 and (E2348C_RS07335 and E2348C_RS17675 and E2348C_RS17680)) | -
1,4-alpha-D-glucan transport via diffusion (extracellular to periplasm) irreversible | 1,4-alpha-D-glucan [extracellular space] => 1,4-alpha-D-glucan [periplasm] | several | 2.4.1.161 | lamB | -
Adenosine transport via diffusion (extracellular to periplasm) | Adenosine [extracellular space] <=> Adenosine [periplasm] | several | - | E2348C_RS01820 | -
Aerobactin secretion (to extracellular) | Aerobactin minus Fe3 [periplasm] + H+ [periplasm] => Aerobactin minus Fe3 [extracellular space] + H+ [cytosol] | several | - | - | -
Aerobactin transport via ton system (extracellular) | Aerobactin [extracellular space] + H+ [periplasm] => Aerobactin [periplasm] + H+ [cytosol] | several | - | - | -
Copper transport out via proton antiport | Cu+ [cytosol] + H+ [extracellular space] => Cu+ [extracellular space] + H+ [cytosol] | several | - | E2348C_RS02485 and E2348C_RS02490 and E2348C_RS02495 and E2348C_RS02500 | -
Coprogen transport via ton system (extracellular) | Coprogen [extracellular space] + H+ [periplasm] => Coprogen [periplasm] + H+ [cytosol] | several | - | E2348C_RS06365 and (E2348C_RS07335 and E2348C_RS17675 and E2348C_RS17680) | -
Chloramphenicol transport via TolC system | Chloramphenicol [periplasm] + H+ [periplasm] => Chloramphenicol [extracellular space] + H+ [cytosol] | several | - | E2348C_RS02085 and E2348C_RS14495 and E2348C_RS17875 | -
Deoxycytidine transport via diffusion (extracellular to periplasm) | Deoxycytidine [extracellular space] <=> Deoxycytidine [periplasm] | several | - | E2348C_RS01820 | -
Deoxyadenosine transport via diffusion (extracellular to periplasm) | Deoxyadenosine [extracellular space] <=> Deoxyadenosine [periplasm] | several | - | E2348C_RS01820 | -
Doxorubicin transport via TolC system | Doxorubicin [periplasm] + H+ [periplasm] => Doxorubicin [extracellular space] + H+ [cytosol] | several | - | E2348C_RS02085 and E2348C_RS14495 and E2348C_RS17875 | -
Fatty acid (dodecanoate) transport via facilitated irreversible diffusion (extracellular to periplasm) | Dodecanoate (n-C12:0) [extracellular space] => Dodecanoate (n-C12:0) [periplasm] | several | - | E2348C_RS13290 | -
Deoxyuridine transport via diffusion (extracellular to periplasm) | Deoxyuridine [extracellular space] <=> Deoxyuridine [periplasm] | several | - | E2348C_RS01820 | -
Fusidic acid transport via TolC system | Fusidic acid [periplasm] + H+ [periplasm] => Fusidic acid [extracellular space] + H+ [cytosol] | several | - | E2348C_RS02085 and E2348C_RS14495 and E2348C_RS17875 | -
Fe-enterobactin transport via ton system (extracellular) | Fe-enterobactin [extracellular space] + H+ [periplasm] => Fe-enterobactin [periplasm] + H+ [cytosol] | several | - | E2348C_RS02555 and (E2348C_RS07335 and E2348C_RS17675 and E2348C_RS17680) | -
Glucose transport via diffusion (extracellular to periplasm) | D-Glucose [extracellular space] => D-Glucose [periplasm] | several | - | lamB | -
Guanine transport via diffusion (extracellular to periplasm) | Guanine [extracellular space] <=> Guanine [periplasm] | several | - | E2348C_RS01820 | -
Hexadecanoate transport via facilitated irreversible diffusion (extracellular to periplasm) | Hexadecanoate (n-C16:0) [extracellular space] => Hexadecanoate (n-C16:0) [periplasm] | several | - | E2348C_RS13290 | -
Hexadecenoate transport via facilitated irreversible diffusion (extracellular to periplasm) | Hexadecenoate (n-C16:1) [extracellular space] => Hexadecenoate (n-C16:1) [periplasm] | several | - | E2348C_RS13290 | -
Inosine transport via diffusion (extracellular to periplasm) | Inosine [extracellular space] <=> Inosine [periplasm] | several | - | E2348C_RS01820 | -
Maltohexaose transport via diffusion (extracellular to periplasm) irreversible | Maltohexaose [extracellular space] => Maltohexaose [periplasm] | several | - | lamB | -
MaltopentaoseMaltotriose transport via diffusion (extracellular to periplasm) irreversible | Maltopentaose [extracellular space] => Maltopentaose [periplasm] | several | - | lamB | -
Maltotriose transport via diffusion (extracellular to periplasm) irreversible | Maltotriose [extracellular space] => Maltotriose [periplasm] | several | - | lamB | -
MaltotetraoseMaltotriose transport via diffusion (extracellular to periplasm) irreversible | Maltotetraose [extracellular space] => Maltotetraose [periplasm] | several | - | lamB | -
MaltoseMaltotriose transport via diffusion (extracellular to periplasm) irreversible | Maltose [extracellular space] => Maltose [periplasm] | several | - | lamB | -
Minocycline transport via TolC system | H+ [periplasm] + Minocycline [periplasm] => H+ [cytosol] + Minocycline [extracellular space] | several | - | E2348C_RS02085 and E2348C_RS14495 and E2348C_RS17875 | -
Myo-inositol phosphate transport via diffusion (extracellular to periplasm) | Myo-Inositol hexakisphosphate [extracellular space] => Myo-Inositol hexakisphosphate [periplasm] | several | - | - | -
Octadecanoate transport via facilitated irreversible diffusion (extracellular to periplasm) | Octadecanoate (n-C18:0) [extracellular space] => Octadecanoate (n-C18:0) [periplasm] | several | - | E2348C_RS13290 | -
Octadecenoate (n-C18:1) transport via facilitated irreversible diffusion (extracellular to periplasm) | Octadecenoate (n-C18:1) [extracellular space] => Octadecenoate (n-C18:1) [periplasm] | several | - | E2348C_RS13290 | -
Protoheme transport irreversible out via diffusion (periplasm to extracellular) | Protoheme [periplasm] => Protoheme [extracellular space] | several | - | - | -
Tetradecanoate transport via facilitated irreversible diffusion (extracellular to periplasm) | Tetradecanoate (n-C14:0) [extracellular space] => Tetradecanoate (n-C14:0) [periplasm] | several | - | E2348C_RS13290 | -
Uridine transport via diffusion (extracellular to periplasm) | Uridine [extracellular space] <=> Uridine [periplasm] | several | - | E2348C_RS01820 | -
Tetradecenoate transport via facilitated irreversible diffusion (extracellular to periplasm) | Tetradecenoate (n-C14:1) [extracellular space] => Tetradecenoate (n-C14:1) [periplasm] | several | - | E2348C_RS13290 | -
Tetracycline transport via TolC system | H+ [periplasm] + Tetracycline [periplasm] => H+ [cytosol] + Tetracycline [extracellular space] | several | - | E2348C_RS02085 and E2348C_RS14495 and E2348C_RS17875 | -
Adenosylcobalimin transport via ton system (extermal) | Adenosylcobalamin [extracellular space] + H+ [periplasm] => Adenosylcobalamin [periplasm] + H+ [cytosol] | several | - | E2348C_RS22995 and E2348C_RS17680 and E2348C_RS07335 and E2348C_RS17675 | -
Cobinamide transport via ton system (extermal) | Cobinamide [extracellular space] + H+ [periplasm] => Cobinamide [periplasm] + H+ [cytosol] | several | - | E2348C_RS22995 and E2348C_RS17680 and E2348C_RS07335 and E2348C_RS17675 | -
Ferroxamine transport via ton system (extracellular) | Generic ferrioxamine-Fe-III [extracellular space] + H+ [periplasm] => Generic ferrioxamine-Fe-III [periplasm] + H+ [cytosol] | several | - | E2348C_RS17680 and E2348C_RS07335 and E2348C_RS17675 and E2348C_RS00810 | -
Ferrichrome transport via ton system (extracellular) | Ferrichrome [extracellular space] + H+ [periplasm] => Ferrichrome [periplasm] + H+ [cytosol] | several | - | E2348C_RS17680 and E2348C_RS07335 and E2348C_RS17675 and E2348C_RS00810 | -
Fe(III)hydroxamine transport via ton system (extracellular) | Fe(III)hydroxamate [extracellular space] + H+ [periplasm] => Fe(III)hydroxamate [periplasm] + H+ [cytosol] | several | - | E2348C_RS17680 and E2348C_RS07335 and E2348C_RS17675 and E2348C_RS00810 | -
N-acetylneuraminate transport via diffusion (extracellular to periplasm) | N-Acetylneuraminate [extracellular space] <=> N-Acetylneuraminate [periplasm] | several | - | E2348C_RS24850 or E2348C_RS04900 or E2348C_RS12650 | -
4-hydroxyphenylacetate transport via diffusion (extracellular to periplasm) | 4-Hydroxyphenylacetate [extracellular space] <=> 4-Hydroxyphenylacetate [periplasm] | several | - | E2348C_RS01240 or E2348C_RS04900 or E2348C_RS08210 or E2348C_RS12650 | -
Novobiocin transport via TolC system | H+ [periplasm] + Novobiocin [periplasm] => H+ [cytosol] + Novobiocin [extracellular space] | several | - | E2348C_RS02085 and E2348C_RS14495 and E2348C_RS17875 | -
Novobiocin transport via diffusion (extracellular to periplasm) | Novobiocin [extracellular space] <=> Novobiocin [periplasm] | several | - | none (spontaneous) | -
Rifampin transport via diffusion (extracellular to periplasm) | Rifampin [extracellular space] <=> Rifampin [periplasm] | several | - | none (spontaneous) | -
Rifampin transport via TolC system | H+ [periplasm] + Rifampin [periplasm] => H+ [cytosol] + Rifampin [extracellular space] | several | - | E2348C_RS02085 and E2348C_RS14495 and E2348C_RS17875 | -

Genes: E2348C_RS22995, E2348C_RS17680, E2348C_RS07335, E2348C_RS17675, E2348C_RS04050, E2348C_RS12320, lamB, E2348C_RS01820, E2348C_RS02485, E2348C_RS02490, E2348C_RS02495, E2348C_RS02500, E2348C_RS06365, E2348C_RS02085, E2348C_RS14495, E2348C_RS17875, E2348C_RS13290, E2348C_RS02555, E2348C_RS00810, E2348C_RS24850, E2348C_RS04900, E2348C_RS12650, E2348C_RS01240, E2348C_RS08210

Subsystem: Transport, Outer Membrane